ZNT2-ZNT4 proton-coupled zinc antiporter complex
Type: complex
Organism: Homo sapiens
Identifier: SIGNOR-C688
Members: SLC30A2, SLC30A4

Curated causal relations that act on it:
1. SLC30A2 (Proton-coupled zinc antiporter SLC30A2) is a component of ZNT2-ZNT4 proton-coupled zinc antiporter complex (complex).
  Evidence (PMID 29048339; Homo sapiens): ZNT transporters function as zinc/proton exchangers [19,20], and can form homodimers or heterodimers. This review outlines the functions of ZNT and ZIP transporters in the regulation and function of secretory pathways, in particular, the early secretory pathway, focusing on several recent aspects of the molecular processes underlying the ER stress response, as well as the activation of zinc-requiring ectoenzymes. Zinc transporters also play important roles in secretory granules/vesicles that contain high amounts of zinc, such as insulin granules, synaptic vesicles, and secretory vesicles involved in milk secretion
2. SLC30A4 (Probable proton-coupled zinc antiporter SLC30A4) is a component of ZNT2-ZNT4 proton-coupled zinc antiporter complex (complex).
  Evidence (PMID 29048339; Homo sapiens): ZNT transporters function as zinc/proton exchangers [19,20], and can form homodimers or heterodimers. This review outlines the functions of ZNT and ZIP transporters in the regulation and function of secretory pathways, in particular, the early secretory pathway, focusing on several recent aspects of the molecular processes underlying the ER stress response, as well as the activation of zinc-requiring ectoenzymes. Zinc transporters also play important roles in secretory granules/vesicles that contain high amounts of zinc, such as insulin granules, synaptic vesicles, and secretory vesicles involved in milk secretion